BIRC3 (Homo sapiens): relations recorded in Comparative Toxicogenomics Database
Gene-to-gene relations here were derived automatically, often by joining two papers through a shared chemical. They need not mean that one gene acts on the other.

BIRC3 changes the state of SOD1.
BIRC3 has its expression controlled by BCL2 [PMID 11577002]; BRCA1 [PMID 25522274]; CCKBR [PMID 17704804]; CSF3; ESR2 [PMID 19059307, 20404318]; FOXO3; IFNA1; IFNA13; IFNG; LTA; NAT10 [PMID 35877022]; NOG [PMID 27188386]; SULF1 [PMID 29673857]; TGFB1 [PMID 30165855]; TNF [PMID 15899819, 30096344, 32035082, 35724838]; TNFSF10 [PMID 19643600, 20804743, 29247770].
BIRC3 has its state changed by ABCB1 [PMID 15861398, 15899819]; ABCG2 [PMID 15899819, 19232821]; AKR1B1 [PMID 15899819, 37257577]; CYP1B1 [PMID 15486995, 19666078]; SLC22A4 [PMID 15899819, 37453608]; SLC22A5 [PMID 15899819, 37453608]; SLC29A4 [PMID 15899819, 37453608]; SLC9A1 [PMID 15899819].
BIRC3 is affected by (-)-demecolcine [PMID 23649840]; (-)-epigallocatechin 3-gallate [PMID 22079256]; (1->3)-beta-D-glucan [PMID 16803582]; (aminomethyl)phosphonic acid [PMID 26006246]; 1'-acetoxychavicol acetate [PMID 15905586]; 1-nitropyrene [PMID 21540303]; 15-deoxy-delta(12,14)-prostaglandin J2 [PMID 15498850]; 17beta-estradiol [PMID 14699072, 20106945, 20404318, 20660070, 23373633, 30165855 and 2 more]; 2,3,7,8-tetrachlorodibenzodioxine [PMID 12167310, 18691609, 19520675, 19933214, 20106945, 21041162 and 3 more]; 2-Hydroxy-6-(8,11,14-pentadecatrienyl)benzoic acid [PMID 18349320]; 3-chloropropane-1,2-diol [PMID 28070108]; 3-iodobenzyl-5'-N-methylcarboxamidoadenosine [PMID 16088125]; 4-(N-nitrosomethylamino)-1-(3-pyridyl)butan-1-one [PMID 18508827]; 5-aza-2'-deoxycytidine [PMID 18636160]; 5-fluorouracil [PMID 16557594, 34151400]; Arsenic [PMID 19962721]; Arsenic Trioxide [PMID 19763917, 24356939, 27430728, 29574283, 30145367, 30316766 and 1 more]; BKM120 [PMID 30316766]; Bardoxolone methyl [PMID 35724838]; CGP 52608 [PMID 28238834]; Copper [PMID 30911355]; Diallyl sulfide [PMID 17647244]; Evodiamine [PMID 15710601]; Gold [PMID 25523186, 36057382]; L-ascorbic acid [PMID 17639512].
BIRC3 is affected by LY294002 [PMID 12970779, 14762343, 15339911, 19596284]; Lactic Acid [PMID 30851411]; Mercury [PMID 16823088]; N(alpha)-methyl-L-tryptophan [PMID 31054353]; N-acetyl-L-cysteine [PMID 19679660]; N-benzyloxycarbonyl-L-leucyl-L-leucyl-L-leucinal [PMID 14527959, 24085292, 27773815]; N-tosyl-L-phenylalanyl chloromethyl ketone [PMID 19679660]; PP2 [PMID 17671207]; Pentoxifylline [PMID 20804743]; Polystyrenes [PMID 25102311]; Resveratrol [PMID 11577002, 15152190, 24090995, 25550561, 26911335, 27064016]; S-(1,2-dichlorovinyl)-L-cysteine [PMID 33725128, 35811015]; SM-164 [PMID 22241084]; Tanshinone I [PMID 15849732]; Triptolide [PMID 15972136]; U0126 [PMID 18508827]; Vincristine [PMID 23649840]; Vitamin E [PMID 15566391]; Zinc deficiency [PMID 12429649]; acrolein [PMID 19596284]; adenosine [PMID 20063052]; aflatoxin B1 [PMID 20106945, 27153756, 30157460, 32607778]; aldehyde [PMID 25014914]; all-trans-retinoic acid [PMID 17701358, 18098270, 23724009, 23830798, 33167477]; alvocidib [PMID 12517783].
BIRC3 is affected by andrographolide [PMID 35724838]; apigenin [PMID 15486995]; aprepitant [PMID 30145367]; aristolochic acid A [PMID 33212167]; beauvericin [PMID 29203277]; bendamustine [PMID 12948851]; benzene [PMID 20359517]; benzene-1,2,4-triol [PMID 24530881]; benzo[a]pyrene [PMID 16120219, 20064835, 20106945, 21632981, 21871943, 21873647 and 4 more]; benzo[a]pyrene diol epoxide I [PMID 19150397, 20382639]; beta-naphthoflavone [PMID 32151702]; bis(2-chloroethyl) sulfide [PMID 25102026]; bisphenol A [PMID 29275510, 34947998]; bortezomib [PMID 17626072, 24085292]; bryostatin 1 [PMID 14527959]; butanal [PMID 26079696]; cadmium atom [PMID 22562489]; calcitriol [PMID 12479363, 16002434, 21592394]; chelator [PMID 30911355]; chrysazin [PMID 21126053]; cinnamaldehyde [PMID 15566391]; cisplatin [PMID 16391810, 26546572, 27594783]; cladribine [PMID 12948851]; cobalt dichloride [PMID 25125499]; copper(II) sulfate [PMID 19549813].
BIRC3 is affected by crocidolite asbestos [PMID 18687144, 25351596, 25757056, 29523930]; crotonaldehyde [PMID 24849683]; cryptolepine [PMID 16120219]; curcumin [PMID 15911101, 16101141, 16219905, 16243823, 17596214, 19372569 and 1 more]; cyclophosphamide [PMID 24356939]; cyclosporin A [PMID 20106945, 21865292, 27989131]; dexamethasone [PMID 9374718, 11399663, 12782123, 16144937, 20032058]; diallyl disulfide [PMID 17647244]; dichloromethane [PMID 20359517]; dicrotophos [PMID 28302478]; dioxygen [PMID 17671207]; disodium selenite [PMID 16705456]; dorsomorphin [PMID 27188386]; doxorubicin [PMID 15899819, 15911101, 16705698, 17521628, 29803840]; entinostat [PMID 27188386]; epothilone [PMID 12517783]; ethanol [PMID 26470730]; ethylbenzene [PMID 20359517]; etoposide [PMID 14666661, 16120219]; fenofibrate [PMID 20520642]; fluoride salt [PMID 19962721]; folic acid [PMID 16361273, 21867686, 24657277]; fulvestrant [PMID 31601247]; gastrin-17 [PMID 17704804]; gemcitabine [PMID 17039268].
BIRC3 is affected by gliotoxin [PMID 14527959]; glutathione [PMID 12140745]; gold molecular entity [PMID 30096344]; hexachlorocyclohexane [PMID 24356939]; homocysteine [PMID 19343037]; hydroquinone [PMID 15452088, 31256213]; ibrutinib [PMID 26254443]; indole-3-methanol [PMID 15811958]; indometacin [PMID 16984733, 17873517]; isoliquiritigenin [PMID 15729620]; leflunomide [PMID 28988120]; leptomycin B [PMID 15265700]; linalool [PMID 19922762]; lipopolysaccharide [PMID 15454145, 22687549, 35811015]; lonafarnib [PMID 15090542]; lysophosphatidylethanolamine analog [PMID 25125499]; melittin [PMID 21456063]; methotrexate [PMID 21678067, 24657277]; methoxyacetic acid [PMID 26006246]; methyl methanesulfonate [PMID 23649840]; methylarsonous acid [PMID 20886546]; methylparaben [PMID 31745603]; microcystin-LR [PMID 22539157]; morin [PMID 28689916]; nickel atom [PMID 24768652, 25583101].
BIRC3 is affected by nickel dichloride [PMID 17312168]; nickel sulfate [PMID 16780908]; nitric oxide [PMID 15126337]; o-xylene [PMID 20359517]; obeticholic acid [PMID 27939613]; ochratoxin A [PMID 24356939, 30763683]; paclitaxel [PMID 14749477, 17701358, 18098270]; palmitoyl glycerol [PMID 37466199]; paraquat [PMID 18836921]; pentanal [PMID 26079696]; perfluorononanoic acid [PMID 32588087]; perfluorooctane-1-sulfonic acid [PMID 27153767]; phenethyl caffeate [PMID 15291876]; phorbol 13-acetate 12-myristate [PMID 14527959, 24849683, 31068361]; pioglitazone [PMID 30031879]; potassium chromate [PMID 22079256]; progesterone [PMID 20660070]; propanal [PMID 26079696]; prostaglandin E2 [PMID 12837940]; pyrrolidine dithiocarbamate [PMID 14527959]; quercetin [PMID 17639512]; raloxifene hydrochloride [PMID 19059307]; reactive oxygen species [PMID 17136320]; rotenone [PMID 17671207]; rottlerin [PMID 14527959].
BIRC3 is affected by silicon dioxide [PMID 22300531, 23221170, 23806026, 25351596, 25895662, 34766707]; silver molecular entity [PMID 30096344]; simvastatin [PMID 17277159, 19343037]; sodium arsenite [PMID 12676792, 29301061, 32844245]; sorafenib [PMID 20473320]; succimer [PMID 26378955]; sulforaphane [PMID 35724838]; sulindac sulfide [PMID 16184548]; tamoxifen [PMID 19059307]; tephrosin [PMID 18841906]; testosterone [PMID 21592394]; thapsigargin [PMID 15339911]; thimerosal [PMID 12140745]; toluene [PMID 20359517]; tributylstannane [PMID 27678064, 29505797]; trichloroethene [PMID 20359517]; trichostatin A [PMID 24935251, 26272509, 27188386, 28542535]; trovafloxacin [PMID 32035082]; valproic acid [PMID 25979313, 27188386, 28001369, 29154799]; vorinostat [PMID 15897598, 16377638, 19643600, 26272509, 27188386]; wortmannin [PMID 19596284]; zerumbone [PMID 16007145]; zinc protoporphyrin [PMID 18508827]; zoledronic acid [PMID 24714768].
BIRC3 is in a complex with RELA; RORA; SIRT1.